Degs2, delta(4)-desaturase, sphingolipid 2 (Rattus norvegicus)
============================================================

Lipid-related gene in the LIPID MAPS Proteome Database (LMP013376). Gene ID 314438. UniProt Q564G3.

Synonyms: RGD1305023;
Alternate names: sphingolipid delta(4)-desaturase/C4-hydroxylase DES2; degs2 {ECO:0000312 EMBL:AAH98701.1}; sphingolipid C4-hydroxylase/delta 4-desaturase;
Map Location: 6q32
EC Number: 1.-.-.-
Function: Bifunctional enzyme which acts as both a sphingolipid delta(4)-desaturase and a sphingolipid C4-hydroxylase
Pathway: Membrane lipid metabolism; sphingolipid biosynthesis.
Similarity: Belongs to the fatty acid desaturase family. DEGS subfamily
Subcellular Location: Endoplasmic reticulum membrane ; Multi-pass membrane protein .
KEGG pathways: Ceramide biosynthesis; Metabolic pathways; Sphingolipid metabolism; Sphingosine biosynthesis
Reactome pathways: Metabolism; Metabolism of lipids and lipoproteins; Sphingolipid de novo biosynthesis; Sphingolipid metabolism
GO function: sphingolipid delta-4 desaturase activity (IEA); sphingosine hydroxylase activity (IEA)
GO process: ceramide biosynthetic process (IEA); sphinganine metabolic process (IEA)
GO component: endoplasmic reticulum (IEA); integral component of membrane (IEA)
Domains: Fatty acid desaturase, type 1; Sphingolipid delta4-desaturase; Sphingolipid delta4-desaturase, N-terminal